SynGO synapse annotation of Fzd1
Organism: Mus musculus
Type: Gene Ontology causal activity model
Rationale: Fig.4: "Fz1 overexpression induces presynaptic protein clustering" - "At 9 DIV, hippocampal neurons transfected with Fz1-myc showed increased numbers of Bassoon puncta compared to control neurons transfected with the empty vector (pCS2+; Figure Figure4F),4F), strongly supporting a role for Fz1 in presynaptic differentiation." Fig.5: "Wnt-3a induces presynaptic differentiation in cultured hippocampal neurons mediated by the Fz1 receptor." [Fig.6: "Wnt-3a stimulates synaptic vesicle release in mature cultured hippocampal neurons"]. Experimental description: - "Rat hippocampal cultures were prepared as described previously [42,43]." - Species of Fz1 is mouse (traced back via supplier R&D systems).
Gene products: Fzd1

Annotated activities:
1. activity of Fzd1 [PMID 19883499]
   part of: regulation of presynapse assembly (occurs in hippocampal formation) [PMID 19883499]